A KEGG BRITE hierarchy (part 7 of 11)

Protein kinases
      D12053 Vebreltinib (USAN)
      D12705 Gumarontinib hydrate (JAN)
    RON [HSA:4486] [KO:K05100]
      D10074 Narnatumab (USAN)
      D11763 Merestinib (USAN/INN)
  TRK family
    NTRK [HSA:4914 4915 4916] [KO:K03176 K04360 K05101]
      D11137 Larotrectinib (USAN/INN)
      D11138 Larotrectinib sulfate (JAN/USAN)
      D12363 Taletrectinib (USAN/INN)
      D12364 Taletrectinib adipate (JAN/USAN)
      D12432 Zurletrectinib (USAN)
      D12646 Paltimatrectinib (USAN/INN)
    NTRK1 (TRKA) [HSA:4914] [KO:K03176]
      D11454 Repotrectinib (JAN/USAN)
      D11484 Pegcantratinib (USAN/INN)
    NTRK1* (TRKA) [HSA_VAR:4914v1] [HSA:4914] [KO:K03176]
      D10926 Entrectinib (JAN/USAN/INN)
    NTRK2 (TRKB) [HSA:4915] [KO:K04360]
      D10926 Entrectinib (JAN/USAN/INN)
      D11454 Repotrectinib (JAN/USAN)
    NTRK3 (TRKC) [HSA:4916] [KO:K05101]
      D10926 Entrectinib (JAN/USAN/INN)
      D11454 Repotrectinib (JAN/USAN)
  EPH family
    EPHA1 [HSA:2041] [KO:K05102]
      D11140 Sitravatinib (USAN/INN)
      D11541 Sitravatinib malate (USAN)
    EPHA2 [HSA:1969] [KO:K05103]
      D03658 Dasatinib (JAN/INN)
      D06414 Dasatinib (USAN)
      D12609 Dasatinib laurylsulfate (USAN)
      D11140 Sitravatinib (USAN/INN)
      D11541 Sitravatinib malate (USAN)
    EPHB1 [HSA:2047] [KO:K05110]
      D11140 Sitravatinib (USAN/INN)
      D11541 Sitravatinib malate (USAN)
    EPHB2 [HSA:2048] [KO:K05111]
      D11140 Sitravatinib (USAN/INN)
      D11541 Sitravatinib malate (USAN)
    EPHB4 [HSA:2050] [KO:K05113]
      D11140 Sitravatinib (USAN/INN)
      D11541 Sitravatinib malate (USAN)
      D11772 Tesevatinib (USAN/INN)
      D11773 Tesevatinib tosylate (USAN)
  AXL family
    AXL [HSA:558] [KO:K05115]
      D10062 Cabozantinib (USAN)
      D10095 Cabozantinib s-malate (USAN)
      D13256 Cabozantinib laurylsulfate (USAN)
      D11140 Sitravatinib (USAN/INN)
      D11541 Sitravatinib malate (USAN)
      D09864 Amuvatinib (USAN/INN)
      D09865 Amuvatinib hydrochloride (USAN)
      D11438 Bemcentinib (USAN/INN)
      D11732 Dubermatinib (USAN/INN)
      D11733 Dubermatinib tartrate (USAN)
      D11763 Merestinib (USAN/INN)
      D12219 Mecbotamab (USAN)
      D12220 Mecbotamab vedotin
      D12271 Batiraxcept (USAN)
      D12279 Mipasetamab (USAN/INN)
      D12280 Mipasetamab uzoptirine (USAN/INN)
      D12650 Zanzalintinib (USAN/INN)
      D12651 Zanzalintinib fumarate (USAN)
    TYRO3 [HSA:7301] [KO:K05116]
      D12650 Zanzalintinib (USAN/INN)
      D12651 Zanzalintinib fumarate (USAN)
    MERTK [HSA:10461] [KO:K05117]
      D12650 Zanzalintinib (USAN/INN)
      D12651 Zanzalintinib fumarate (USAN)
  ALK family
    ALK (CD246) [HSA:238] [KO:K05119]
      D10542 Alectinib (USAN/INN)
      D11012 Lorlatinib (JAN/USAN/INN)
      D10926 Entrectinib (JAN/USAN/INN)
      D11346 Ensartinib (USAN)
      D13079 Neladalkib (USAN/INN)
    EML4-ALK [HSA_VAR:238v1] [HSA:238] [KO:K05119]
      D09731 Crizotinib (JAN/USAN/INN)
      D10551 Ceritinib (JAN/USAN/INN)
      D10450 Alectinib hydrochloride (JAN)
      D10866 Brigatinib (JAN/USAN)
      D11012 Lorlatinib (JAN/USAN/INN)
      D11356 Ensartinib hydrochloride (USAN)
    ALK* (CD246) [HSA_VAR:238v2] [HSA:238] [KO:K05119]
      D11356 Ensartinib hydrochloride (USAN)
  TIE family
    TEK (TIE2, CD202) [HSA:7010] [KO:K05121]
      D10138 Regorafenib (USAN/INN)
      D10137 Regorafenib hydrate (JAN)
      D10334 Rebastinib (USAN)
      D10399 Rebastinib Tosylate (USAN)
      D10862 Altiratinib (USAN)
      D11540 Razuprotafib (USAN)
  ROR family
    ROR2 [HSA:4920] [KO:K05123]
      D12209 Ozuriftamab (USAN)
      D12210 Ozuriftmab vedotin (USAN)
  RET family
    RET [HSA:5979] [KO:K05126]
      D08552 Sunitinib (INN)
      D06402 Sunitinib malate (JAN/USAN)
      D08524 Sorafenib (USAN/INN)
      D06272 Sorafenib tosylate (USAN)
      D06407 Vandetanib (JAN/USAN/INN)
      D10138 Regorafenib (USAN/INN)
      D10137 Regorafenib hydrate (JAN)
      D09919 Lenvatinib (USAN/INN)
      D09920 Lenvatinib mesylate (USAN)
      D06678 Motesanib (USAN)
      D08947 Motesanib diphosphate (USAN)
      D12330 Zeteletinib (USAN)
      D12331 Zeteletinib adipate (USAN)
      D12559 Enbezotinib (USAN/INN)
    RET* [HSA_VAR:5979v1] [HSA:5979] [KO:K05126]
      D11712 Pralsetinib (USAN/INN)
      D12354 Pralsetinib hydrate (JAN)
    RET* [HSA_VAR:5979v1 5979v2] [HSA:5979] [KO:K05126]
      D11713 Selpercatinib (JAN/USAN/INN)
  CCK family
    PTK7 [HSA:5754] [KO:K05127]
      D11118 Cofetuzumab pelidotin (USAN)
      D11119 Cofetuzumab (USAN/INN)
Non-receptor tyrosine kinases
  SRC family
    SRC [HSA:6714] [KO:K05704]
      D11691 Tirbanibulin (JAN/USAN/INN)
      D11692 Tirbanibulin mesylate (USAN)
      D03658 Dasatinib (JAN/INN)
      D06414 Dasatinib (USAN)
      D12609 Dasatinib laurylsulfate (USAN)
      D03252 Bosutinib (USAN)
      D09728 Bosutinib hydrate (JAN)
      D09664 Saracatinib (USAN/INN)
      D09665 Saracatinib difumarate (USAN)
      D10423 Ilorasertib (USAN/INN)
    FYN [HSA:2534] [KO:K05703]
      D03658 Dasatinib (JAN/INN)
      D06414 Dasatinib (USAN)
      D12609 Dasatinib laurylsulfate (USAN)
    LYN [HSA:4067] [KO:K05854]
      D06182 Tolimidone (USAN)
      D10202 Bafetinib (USAN)
      D13253 Birelentinib (USAN/INN)
    LCK [HSA:3932] [KO:K05856]
      D03658 Dasatinib (JAN/INN)
      D06414 Dasatinib (USAN)
      D12609 Dasatinib laurylsulfate (USAN)
    YES1 [HSA:7525] [KO:K05705]
      D03658 Dasatinib (JAN/INN)
      D06414 Dasatinib (USAN)
      D12609 Dasatinib laurylsulfate (USAN)
  ABL family
    ABL1 [HSA:25] [KO:K06619]
      D03252 Bosutinib (USAN)
      D09664 Saracatinib (USAN/INN)
      D09665 Saracatinib difumarate (USAN)
      D12828 Risvodetinib (USAN/INN)
      D12829 Risvodetinib succinate (USAN)
    BCR-ABL [HSA_VAR:25v1] [HSA:25] [KO:K06619]
      D08066 Imatinib (INN)
      D01441 Imatinib mesylate (USAN)
      D03658 Dasatinib (JAN/INN)
      D06414 Dasatinib (USAN)
      D12609 Dasatinib laurylsulfate (USAN)
      D08953 Nilotinib (USAN/INN)
      D06413 Nilotinib hydrochloride hydrate (JAN)
      D12444 Nilotinib hydrochloride dihydrate (JAN)
      D12854 Nilotinib laurylsulfate (USAN)
      D13008 Nilotinib D-tartrate (USAN)
      D13308 Nilotinib butanedisulfonate (USAN)
      D09728 Bosutinib hydrate (JAN)
      D09950 Ponatinib (USAN/INN)
      D09951 Ponatinib hydrochloride (JAN/USAN)
      D11403 Asciminib (USAN/INN)
      D11404 Asciminib hydrochloride (JAN/USAN)
      D08279 Tozasertib (USAN)
      D08344 Tozasertib lactate (USAN)
      D10202 Bafetinib (USAN)
      D10334 Rebastinib (USAN)
      D10399 Rebastinib Tosylate (USAN)
      D11786 Vodobatinib (USAN)
      D12175 Olverembatinib (USAN/INN)
  SYK family
    SYK [HSA:6850] [KO:K05855]
      D09347 Fostamatinib (USAN)
      D09348 Fostamatinib disodium (USAN)
      D11209 Entospletinib (USAN/INN)
      D11676 Gusacitinib (USAN/INN)
      D11677 Gusacitinib hydrochloride (USAN)
      D11789 Mivavotinib (USAN/INN)
      D11790 Mivavotinib citrate (USAN)
      D12476 Tuspetinib (USAN/INN)
      D12953 Sovleplenib (USAN/INN)
      D12954 Sovleplenib acetate (USAN)
  JAK family
    JAK [HSA:3716 3717 3718] [KO:K11217 K04447 K11218]
      D12476 Tuspetinib (USAN/INN)
    JAK1 [HSA:3716] [KO:K11217]
      D11400 Abrocitinib (JAN/USAN)
      D09959 Ruxolitinib (USAN/INN)
      D09960 Ruxolitinib phosphate (JAN/USAN)
      D11046 Delgocitinib (JAN/USAN/INN)
      D10315 Momelotinib (USAN/INN)
      D10358 Momelotinib dihydrochloride (USAN)
      D10889 Momelotinib hydrochloride hydrate (JAN)
      D09970 Tofacitinib (USAN)
      D09783 Tofacitinib citrate (JAN/USAN)
      D10308 Baricitinib (JAN/USAN/INN)
      D10994 Upadacitinib (USAN/INN)
      D10995 Upadacitinib tartrate (USAN)
      D11048 Upadacitinib hydrate (JAN)
      D10871 Filgotinib (USAN/INN)
      D10872 Filgotinib hydrochloride (USAN)
      D11106 Filgotinib maleate (JAN/USAN)
      D10944 Itacitinib (USAN/INN)
      D10945 Itacitinib adipate (JAN/USAN)
      D10653 Peficitinib (USAN/INN)
      D10721 Peficitinib hydrobromide (JAN/USAN)
      D11866 Deuruxolitinib (USAN)
      D11867 Deuruxolitinib phosphate (USAN)
      D10141 Oclacitinib (USAN)
      D10142 Oclacitinib maleate (USAN)
      D10728 Solcitinib (USAN/INN)
      D11537 Brepocitinib (USAN)
      D11538 Brepocitinib tosylate (USAN)
      D11676 Gusacitinib (USAN/INN)
      D11677 Gusacitinib hydrochloride (USAN)
      D12118 Nezulcitinib (USAN)
      D12211 Ivarmacitinib (USAN)
      D12212 Ivarmacitinib sulfate (USAN)
      D12502 Golidocitinib (USAN/INN)
      D12545 Tinengotinib (USAN/INN)
      D12575 Povorcitinib (USAN/INN)
      D12576 Povorcitinib phosphate (JAN/USAN)
      D12786 Lepzacitinib (USAN)
      D12993 Frevecitinib (USAN/INN)
      D13040 Londamocitinib (USAN/INN)
      D13041 Londamocitinib xinafoate (USAN)
    JAK2 [HSA:3717] [KO:K04447]
      D09959 Ruxolitinib (USAN/INN)
      D09960 Ruxolitinib phosphate (JAN/USAN)
      D11046 Delgocitinib (JAN/USAN/INN)
      D10630 Fedratinib (USAN/INN)
      D11296 Fedratinib hydrochloride (USAN)
      D11768 Pacritinib (USAN/INN)
      D10315 Momelotinib (USAN/INN)
      D10358 Momelotinib dihydrochloride (USAN)
      D10889 Momelotinib hydrochloride hydrate (JAN)
      D09970 Tofacitinib (USAN)
      D09783 Tofacitinib citrate (JAN/USAN)
      D10308 Baricitinib (JAN/USAN/INN)
      D11106 Filgotinib maleate (JAN/USAN)
      D10653 Peficitinib (USAN/INN)
      D10721 Peficitinib hydrobromide (JAN/USAN)
      D11866 Deuruxolitinib (USAN)
      D11867 Deuruxolitinib phosphate (USAN)
      D10365 Gandotinib (USAN/INN)
      D11599 Zotiraciclib (USAN)
      D11600 Zotiraciclib citrate (USAN)
      D11676 Gusacitinib (USAN/INN)
      D11677 Gusacitinib hydrochloride (USAN)
      D12118 Nezulcitinib (USAN)
      D12545 Tinengotinib (USAN/INN)
      D12993 Frevecitinib (USAN/INN)
    JAK2* [HSA_VAR:3717v1] [HSA:3717] [KO:K04447]
      D10889 Momelotinib hydrochloride hydrate (JAN)
    JAK3 [HSA:3718] [KO:K11218]
      D11046 Delgocitinib (JAN/USAN/INN)
      D09970 Tofacitinib (USAN)
      D09783 Tofacitinib citrate (JAN/USAN)
      D11106 Filgotinib maleate (JAN/USAN)
      D10653 Peficitinib (USAN/INN)
      D10721 Peficitinib hydrobromide (JAN/USAN)
      D11970 Ritlecitinib tosylate (USAN)
      D10585 Decernotinib (USAN/INN)
      D11676 Gusacitinib (USAN/INN)
      D11677 Gusacitinib hydrochloride (USAN)
      D12118 Nezulcitinib (USAN)
      D12786 Lepzacitinib (USAN)
      D12993 Frevecitinib (USAN/INN)
    TYK2 [HSA:7297] [KO:K11219]
      D11046 Delgocitinib (JAN/USAN/INN)
      D09970 Tofacitinib (USAN)
      D09783 Tofacitinib citrate (JAN/USAN)
      D11106 Filgotinib maleate (JAN/USAN)
      D11817 Deucravacitinib (JAN/USAN)
      D11867 Deuruxolitinib phosphate (USAN)
      D11537 Brepocitinib (USAN)
      D11538 Brepocitinib tosylate (USAN)
      D12056 Ropsacitinib (USAN)
      D12118 Nezulcitinib (USAN)
      D12725 Lomedeucitinib (USAN)
      D12941 Zasocitinib (JAN/USAN/INN)
      D13123 Envudeucitinib (USAN/INN)
      D13124 Envudeucitinib hydrochloride (USAN)
  FAK family
    PTK2 (FAK) [HSA:5747] [KO:K05725]
      D13306 Narmafotinib (USAN/INN)
      D13307 Narmafotinib tartrate (USAN)
    PTK2B [HSA:2185] [KO:K05871]
      D10618 Defactinib (USAN/INN)
      D10619 Defactinib hydrochloride (USAN)
  TEC family
    BTK [HSA:695] [KO:K07370]
      D10223 Ibrutinib (JAN/USAN)
      D10893 Acalabrutinib (JAN/USAN/INN)
      D11720 Acalabrutinib maleate (USAN)
      D12704 Acalabrutinib maleate hydrate (JAN)
      D11422 Zanubrutinib (JAN/USAN/INN)
      D12160 Orelabrutinib (USAN/INN)
      D12050 Pirtobrutinib (JAN/USAN)
      D12594 Tirabrutinib (USAN/INN)
      D11070 Tirabrutinib hydrochloride (JAN/USAN)
      D12285 Remibrutinib (JAN/USAN/INN)
      D12213 Tolebrutinib (JAN/USAN/INN)
      D10730 Spebrutinib (USAN/INN)
      D10731 Spebrutinib besylate (USAN)
      D11428 Vecabrutinib (USAN/INN)
      D11457 Fenebrutinib (USAN/INN)
      D11478 Branebrutinib (USAN)
      D11502 Vecabrutinib succinate (USAN)
      D11873 Rilzabrutinib (JAN/USAN/INN)
      D12052 Luxeptinib (USAN)
      D12158 Elsubrutinib (USAN/INN)
      D12383 Edralbrutinib (USAN/INN)
      D12467 Evobrutinib (USAN/INN)
      D12489 Atuzabrutinib (USAN/INN)
      D12504 Nemtabrutinib (USAN/INN)
      D12858 Zelebrudomide (USAN)
      D13115 Bexobrutideg (USAN)
      D13142 Docirbrutinib (USAN/INN)
      D13143 Docirbrutinib mesylate (USAN)
      D13253 Birelentinib (USAN/INN)
      D13261 Corubrutinib (USAN)
      D13277 Flixebrutinib (USAN)
    ITK [HSA:3702] [KO:K07363]
      D12762 Soquelitinib (USAN)

Peptidases and inhibitors
Aspartic peptidases
  Pepsin family
    BACE [HSA:23621 25825] [KO:K04521 K07747]
      D10739 Verubecestat (JAN/USAN/INN)
      D11509 Elenbecestat (JAN/USAN)
    BACE1 [HSA:23621] [KO:K04521]
      D10946 Lanabecestat (USAN/INN)
      D10947 Lanabecestat camsylate (USAN)
      D11456 Atabecestat (USAN/INN)
      D11690 Umibecestat (USAN/INN)
    REN [HSA:5972] [KO:K01380]
      D09038 Remikiren (INN)
      D03208 Aliskiren (USAN/INN)
      D06412 Aliskiren fumarate (JAN/USAN)
      D03738 Enalkiren (USAN/INN)
      D03741 Ditekiren (USAN)
      D03743 Terlakiren (USAN/INN)
      D03745 Zankiren hydrochloride (USAN)
  Presenilin family
    PSEN1/PSENEN/NCSTN/APH1A [HSA:5663 55851 23385 51107] [KO:K04505 K06170 K06171 K06172]
      D10960 Nirogacestat (USAN/INN)
      D11453 Nirogacestat hydrobromide (USAN)
      D08869 Begacestat (USAN/INN)
      D09010 Tarenflurbil (USAN/INN)
      D09377 Semagacestat (USAN/INN)
      D09869 Avagacestat (USAN)
      D11151 Crenigacestat (USAN/INN)
      D12235 Osugacestat (USAN/INN)
      D13031 Varegacestat (USAN/INN)
      D13199 Nivegacetor (USAN/INN)
Cysteine peptidases
  Papain family
    CTSC (DPP1) [HSA:1075] [KO:K01275]
      D12120 Brensocatib (USAN/INN)
      D12746 Brensocatib hydrate (JAN)
      D13278 Florensocatib (USAN/INN)
    CTSK [HSA:1513] [KO:K01371]
      D06634 Relacatib (USAN/INN)
      D08955 Odanacatib (JAN/USAN)
    CTSL [HSA:1514] [KO:K01365]
      D12777 Olgotrelvir (USAN)
      D12778 Olgotrelvir sodium (USAN)
    CTSS [HSA:1520] [KO:K01368]
      D11376 Petesicatib (USAN)
  Caspase family
    CASP1 [HSA:834] [KO:K01370]
      D08978 Pralnacasan (USAN/INN)
      D09938 Nivocasan (USAN)
      D10004 Emricasan (USAN/INN)
      D10416 Belnacasan (USAN/INN)
    CASP9 [HSA:842] [KO:K04399]
      D11195 Rimiducid (USAN/INN)
Metallo peptidases
  Family M1
    ANPEP (CD13) [HSA:290] [KO:K11140]
      D00087 Ubenimex (JP19/INN)
      D10026 Tosedostat (USAN/INN)
  Family M2
    ACE (CD143) [HSA:1636] [KO:K01283]
      D00251 Captopril (JP19/USP/INN)
      D07892 Enalapril (INN)
      D00621 Enalapril maleate (JP19/USP)
      D08131 Lisinopril (INN)
      D00362 Lisinopril (USP)
      D03753 Perindopril (USAN/INN)
      D00624 Perindopril erbumine (JAN/USP)
      D11580 Perindopril arginine
      D00421 Ramipril (USP/INN)
      D03752 Quinapril (INN)
      D00459 Quinapril hydrochloride (JP19/USP)
      D07499 Benazepril (INN)
      D00620 Benazepril hydrochloride (JAN/USP)
      D07699 Cilazapril (INN)
      D01069 Cilazapril (USAN)
      D07992 Fosinopril (INN)
      D00622 Fosinopril sodium (USP)
      D00383 Trandolapril (JAN/USP/INN)
      D08529 Spirapril (INN)
      D03765 Spirapril hydrochloride (USAN)
      D07781 Delapril (INN)
      D01667 Delapril hydrochloride (JAN/USAN)
      D08225 Moexipril (INN)
      D00623 Moexipril hydrochloride (USP)
      D08566 Temocapril (INN)
      D01119 Temocapril hydrochloride (JP19/USAN)
      D08688 Zofenopril (INN)
      D03767 Zofenopril calcium (USAN)
      D08068 Imidapril (INN)
      D01549 Imidapril hydrochloride (JP19)
      D01900 Alacepril (JP19/INN)
      D03077 Benazeprilat (USAN/INN)
      D03440 Ceronapril (USAN/INN)
      D03756 Indolapril hydrochloride (USAN)
      D03758 Libenzapril (USAN/INN)
      D03760 Pentopril (USAN/INN)
      D03763 Pivopril (USAN/INN)
      D03769 Enalaprilat (USP)
      D03772 Fosinoprilat (USAN/INN)
      D03773 Quinaprilat (USAN/INN)
      D03775 Spiraprilat (USAN/INN)
      D03776 Zofenoprilat arginine (USAN)
      D04312 Gemopatrilat (USAN/INN)
      D06076 Teprotide (USAN/INN)
  Family M10
    MMP1 [HSA:4312] [KO:K01388]
      D03517 Cipemastat (USAN/INN)
      D03795 Marimastat (USAN/INN)
      D03800 Rebimastat (USAN/INN)
      D03802 Tanomastat (USAN/INN)
      D11020 Diclofenac etalhyaluronate sodium (JAN)
    MMP2 [HSA:4313] [KO:K01398]
      D03061 Batimastat (USAN/INN)
      D03793 Ilomastat (USAN/INN)
      D03795 Marimastat (USAN/INN)
      D03797 Prinomastat (USAN/INN)
      D03800 Rebimastat (USAN/INN)
      D03802 Tanomastat (USAN/INN)
    MMP3 [HSA:4314] [KO:K01394]
      D03795 Marimastat (USAN/INN)
      D03797 Prinomastat (USAN/INN)
    MMP7 [HSA:4316] [KO:K01397]
      D03795 Marimastat (USAN/INN)
    MMP8 [HSA:4317] [KO:K01402]
      D03517 Cipemastat (USAN/INN)
      D03800 Rebimastat (USAN/INN)
    MMP9 [HSA:4318] [KO:K01403]
      D03061 Batimastat (USAN/INN)
      D03517 Cipemastat (USAN/INN)
      D03793 Ilomastat (USAN/INN)
      D03795 Marimastat (USAN/INN)
      D03797 Prinomastat (USAN/INN)
      D03800 Rebimastat (USAN/INN)
      D03802 Tanomastat (USAN/INN)
      D11262 Andecaliximab (USAN/INN)
    MMP12 [HSA:4321] [KO:K01413]
      D03795 Marimastat (USAN/INN)
      D12909 Aderamastat (USAN/INN)
    MMP13 [HSA:4322] [KO:K07994]
      D03517 Cipemastat (USAN/INN)
      D03797 Prinomastat (USAN/INN)
      D08859 Apratastat (USAN/INN)
    MMP14 [HSA:4323] [KO:K07763]
      D03797 Prinomastat (USAN/INN)
      D03800 Rebimastat (USAN/INN)
  Family M12
    ADAM10 [HSA:102] [KO:K06704]
      D09320 Aderbasib (USAN/INN)
    ADAM17 [HSA:6868] [KO:K06059]
      D08859 Apratastat (USAN/INN)
      D09320 Aderbasib (USAN/INN)
    ADAMTS5 [HSA:11096] [KO:K08620]
      D11995 Aldumastat (USAN)
    ADAMTS13 [HSA:11093] [KO:K08627]
      D12835 Apadamtase alfa and cinaxadamtase alfa
      D12569 Apadamtase alfa (INN)
      D12570 Cinaxadamtase alfa (INN)
  Family M13
    MME (CD10) [HSA:4311] [KO:K01389]
      D08464 Racecadotril (INN)
      D10226 Sacubitril valsartan sodium hydrate (JAN)
      D01070 Candoxatril (JAN/USAN/INN)
      D01970 Omapatrilat (JAN/USAN/INN)
      D03349 Candoxatrilat (USAN/INN)
      D03929 Ecadotril (USAN/INN)
      D10225 Sacubitril (JAN/USAN/INN)
  Family M19
    DPEP1 [HSA:1800] [KO:K01273]
      D02194 Cilastatin sodium (JP19/USP)
      D07698 Cilastatin (INN)
  Family M28
    FOLH1 (PSMA) [HSA:2346] [KO:K14592]
      D10683 Technetium Tc99m trofolastat chloride (USAN/INN)
      D04525 Indium In 111 capromab pendetide (USP)
      D12257 Gallium Ga 68 gozetotide (USAN)
      D12132 Piflufolastat F-18 (USAN)
      D12606 Flotufolastat F18 gallium (USAN)
      D13230 Vidoflufolastat F 18 (USAN)
      D12335 Lutetium Lu 177 vipivotide tetraxetan (USAN)
      D03372 Capromab pendetide (USAN)
      D10070 Iofolastat I 123 (USAN)
      D12121 Acapatamab (USAN)
      D12566 Nezastomig (USAN)
      D13129 Abefolastat tesaroxetan (USAN/INN)
    TFRC (CD71) [HSA:7037] [KO:K06503]
      D11812 Pabinafusp alfa (genetical recombination) (JAN)
      D12509 Trontinemab (USAN/INN)
      D12806 Tividenofusp alfa (USAN/INN)
      D13112 Zeleciment (USAN/INN)
      D13225 Delpacibart (USAN/INN)
      D13292 Zeleciment rostudirsen (USAN/INN)
Serine peptidases
  Chymotrypsin family
    CTRB [HSA:1504 440387] [KO:K01310]
      D05183 Ulinastatin (JP19)
    PRSS [HSA:5644 5645 5646] [KO:K01312]
      D05183 Ulinastatin (JP19)
    ELANE [HSA:1991] [KO:K01327]
      D05183 Ulinastatin (JP19)
      D01918 Sivelestat sodium (USAN)
      D03686 Depelestat (USAN/INN)
      D03788 Sivelestat (USAN/INN)
    CELA1 [HSA:1990] [KO:K01326]
      D11770 Vonapanitase (USAN/INN)
    KLK [HSA:3816 3817] [KO:K01325]
      D01672 Gabexate mesilate (JP19)
      D08004 Gabexate (INN)
    KLK1 [HSA:3816] [KO:K01325]
      D12830 Rinvecalinase alfa (USAN/INN)
    KLK2 [HSA:3817] [KO:K01325]
      D13137 Alpitatug (USAN/INN)
      D13159 Pasritamig (USAN/INN)
    KLKB1 [HSA:3818] [KO:K01324]
      D03931 Ecallantide (USAN/INN)
      D10845 Conestat alfa (INN)
      D11094 Lanadelumab (USAN)
      D11673 Berotralstat (USAN/INN)
      D11674 Berotralstat hydrochloride (JAN/USAN)
      D12396 Sebetralstat (JAN/USAN/INN)
      D13154 Donidalorsen sodium (USAN)
      D01672 Gabexate mesilate (JP19)
      D08004 Gabexate (INN)
      D12573 Feniralstat (USAN/INN)
      D12574 Feniralstat hydrochloride (USAN)
      D12770 Navenibart (USAN)
    MASP1 (MASP-3) [HSA:5648] [KO:K03992]
      D12920 Zaltenibart (USAN/INN)
    MASP2 [HSA:10747] [KO:K03993]
      D11531 Narsoplimab (USAN)
    C1R [HSA:715] [KO:K01330]
      D10845 Conestat alfa (INN)
    C1S [HSA:716] [KO:K01331]
      D10845 Conestat alfa (INN)
      D11530 Sutimlimab (USAN/INN)
      D12895 Riliprubart (USAN/INN)
    C2 [HSA:717] [KO:K01332]
      D12992 Empasiprubart (USAN/INN)
    CFB [HSA:629] [KO:K01335]
      D12251 Iptacopan (USAN/INN)
      D12252 Iptacopan hydrochloride (USAN)
      D12857 Ruxoprubart (USAN)
      D13291 Sefaxersen sodium (JAN/USAN)
    CFD [HSA:1675] [KO:K01334]
      D11641 Danicopan (JAN/USAN/INN)
      D10440 Lampalizumab (USAN/INN)
      D12481 Vemircopan (USAN/INN)
    F2a [CPD:C00752] [HSA:2147] [KO:K01313]
      D03692 Desirudin (USAN/INN)
      D06880 Lepirudin (INN)
      D00181 Argatroban (USP)
      D07143 Melagatran (INN)
      D01981 Ximelagatran (JAN/USAN/INN)
      D03136 Bivalirudin (USAN/INN)
      D11280 Bivalirudin trifluoroacetate (USAN)
      D07144 Dabigatran etexilate (USAN/INN)
      D07082 Dabigatran etexilate mesylate (USAN)
      D03722 Efegatran sulfate (USAN)
      D03728 Napsagatran (USAN)
      D06410 Thrombomodulin alfa (USAN/INN)
      D09707 Dabigatran (USAN/INN)
    F3 (CD142, TF) [HSA:2152] [KO:K03901]
      D11814 Tisotumab vedotin (USAN/INN)
      D06142 Tifacogin (USAN/INN)
      D11813 Tisotumab (USAN)
    F7a [CPD:C03378] [HSA:2155] [KO:K01320]
      D12421 Freeze-dried activated human blood coagulation factor VII concentrate containing factor X
      D00172 Eptacog alfa (INN)
      D10139 Vatreptacog alfa (activated) (genetical recombination) (JAN)
      D06142 Tifacogin (USAN/INN)
    F9 [HSA:2158] [KO:K01321]
      D12500 Etranacogene dezaparvovec (USAN/INN)
      D12541 Gruticibart (USAN)
    F9a [CPD:C03259] [HSA:2158] [KO:K01321]
      D10821 Emicizumab (USAN/INN)
      D10150 Pegnivacogin sodium (USAN)
      D10484 Pegnivacogin (USAN/INN)
      D12797 Denecimig (USAN/INN)
    F9* [HSA_VAR:2158v1] [HSA:2158] [KO:K01321]
      D08797 Freeze-dried human blood-coagulation factor IX
      D08794 Human blood-coagulation factor IX complex, dried
      D05201 Nonacog alfa (USAN/INN)
      D10401 Trenonacog alfa (USAN/INN)
      D10522 Eftrenonacog alfa (INN)
      D10538 Nonacog gamma (INN)
      D10757 Nonacog beta pegol (INN)
      D10770 Albutrepenonacog alfa (INN)
      D12908 Fidanacogene elaparvovec (USAN/INN)
    F10 [HSA:2159] [KO:K01314]
      D12421 Freeze-dried activated human blood coagulation factor VII concentrate containing factor X
      D10821 Emicizumab (USAN/INN)
      D12797 Denecimig (USAN/INN)
    F10a [CPD:C01065] [HSA:2159] [KO:K01314]
      D07086 Rivaroxaban (JAN/USAN/INN)
      D03213 Apixaban (JAN/USAN/INN)
      D09710 Edoxaban (USAN/INN)
      D09546 Edoxaban tosilate hydrate (JAN)
      D11568 Edoxaban tosylate (USAN)
      D08873 Betrixaban (USAN)
      D01844 Fondaparinux sodium (JAN/USP/INN)
      D11029 Andexanet alfa (USAN/INN)
      D04029 Razaxaban hydrochloride (USAN)
      D04183 Fidexaban (USAN/INN)
      D08913 Eribaxaban (USAN)
      D09817 Darexaban maleate (JAN)
      D09923 Letaxaban (USAN/INN)
      D10471 Idraparinux sodium (USAN)
    F11a [CPD:C03262] [HSA:2160] [KO:K01323]
      D11802 Milvexian (USAN)
      D12563 Frunexian (USAN)
      D12564 Frunexian hydrochloride (USAN)
      D12838 Asundexian (JAN/USAN/INN)
      D13351 Cenvacibart (USAN/INN)
      D13353 Amrecibart (USAN/INN)
    F12a [CPD:C03379] [HSA:2161] [KO:K01328]
      D12613 Garadacimab (INN)
    PLAT [HSA:5327] [KO:K01343]
      D00160 Aminocaproic acid (USP/INN)
    PLG [HSA:5340] [KO:K01315]
      D12149 Plasminogen
    Plasmin [CPD:C00471] [HSA:5340] [KO:K01315]
      D00160 Aminocaproic acid (USP/INN)
      D01136 Tranexamic acid (JP19/USP/INN)
      D07568 Aminomethylbenzoic acid
    LPA [HSA:4018] [KO:K09644]
      D12460 Muvalaplin (USAN)
    HTRA1 [HSA:5654] [KO:K08784]
      D12379 Galegenimab (USAN/INN)
  Subtilisin family
    PCSK9 [HSA:255738] [KO:K13050]
      D10557 Evolocumab (USAN/INN)
      D10335 Alirocumab (USAN)
      D11931 Inclisiran (USAN/INN)
      D12293 Inclisiran sodium (JAN)
      D13095 Lerodalcibep (USAN/INN)
      D10621 Bococizumab (USAN/INN)
      D11398 Frovocimab (USAN/INN)
      D13186 Enlicitide decanoate (JAN/USAN)
      D13286 Laroprovstat (USAN/INN)
  Prolyl oligopeptidase family
    DPP4 (CD26) [HSA:1803] [KO:K01278]
      D08516 Sitagliptin (USAN/INN)
      D06645 Sitagliptin phosphate (USAN)
      D12294 Sitagliptin phosphate (JAN)
      D13055 Sitagliptin hydrochloride
      D07080 Vildagliptin (JAN/USAN/INN)
      D08996 Saxagliptin (USAN/INN)
      D09753 Saxagliptin hydrate (JAN)
      D10262 Saxagliptin hydrochloride
      D06553 Alogliptin benzoate (JAN/USAN)
      D09566 Linagliptin (JAN/USAN/INN)
      D12703 Linagliptin hydrate (JAN)
      D10502 Gemigliptin (INN)
      D11023 Evogliptin (INN)
      D08616 Teneligliptin (INN)
      D09756 Teneligliptin hydrobromide hydrate (JAN)
      D11968 Teneligliptin hydrobromide (JAN)
      D06578 Denagliptin tosylate (USAN)
      D08631 Carmegliptin (USAN/INN)
      D09326 Carmegliptin dihydrochloride (USAN)
      D09333 Dutogliptin (USAN)
      D09334 Dutogliptin tartrate (USAN)
      D09625 Gosogliptin (USAN/INN)
      D09780 Anagliptin (JAN/INN)
      D10178 Trelagliptin (USAN)
      D10179 Trelagliptin succinate (JAN/USAN)
      D10317 Omarigliptin (JAN/USAN/INN)
    DPP8 [HSA:54878] [KO:K08655]
      D05989 Talabostat (USAN/INN)
      D05990 Talabostat mesylate (USAN)
    DPP9 [HSA:91039] [KO:K08656]
      D05989 Talabostat (USAN/INN)
      D05990 Talabostat mesylate (USAN)
  ClpP endopeptidase family
    CLPP [HSA:8192] [KO:K01358]
      D12733 Dordaviprone (USAN/INN)
      D12734 Dordaviprone hydrochloride (JAN/USAN)
  Family S53
    TPP1* [HSA_VAR:1200v1] [HSA:1200] [KO:K01279]
      D10813 Cerliponase alfa (USAN/INN)
Threonine peptidases
  Proteasome family
    PSMB2 [HSA:5690] [KO:K02734]
      D09640 Marizomib (USAN/INN)
    PSMB5 [HSA:5693] [KO:K02737]
      D03150 Bortezomib (JAN/USAN/INN)
      D12311 Bortezomib hydrate (JAN)
      D08880 Carfilzomib (JAN/USAN/INN)
      D10130 Ixazomib (USAN)
      D10131 Ixazomib citrate (JAN/USAN)
      D09640 Marizomib (USAN/INN)
      D10110 Delanzomib (USAN)
      D10318 Oprozomib (USAN/INN)
    PSMB1 [HSA:5689] [KO:K02732]
      D09640 Marizomib (USAN/INN)
      D10110 Delanzomib (USAN)
    PSMB8 [HSA:5696] [KO:K02740]
      D12512 Zetomipzomib (USAN/INN)
      D12513 Zetomipzomib maleate (USAN)
    PSMB9 [HSA:5698] [KO:K02741]
      D12512 Zetomipzomib (USAN/INN)
      D12513 Zetomipzomib maleate (USAN)
Peptidase inhibitors
  Kunitz/BPTI family
    TFPI [HSA:7035] [KO:K03909]
      D11847 Concizumab (USAN)
      D11261 Marstacimab (USAN)
  Serpin family
    SERPINA1 [HSA:5265] [KO:K03984]
      D11965 alpha 1-Antitrypsin
    AGT [HSA:183] [KO:K09821]
      D12840 Zilebesiran sodium (JAN/USAN)
    SERPINC1 (AT3) [HSA:462] [KO:K03911]
      D07510 Adomiparin (USAN)
      D02112 Heparin sodium (JP19/USP/INN)
      D04427 Heparin calcium (JP19)
      D03353 Dalteparin sodium (JAN/USP/INN)
      D03674 Enoxaparin sodium (JAN/USP/INN)
      D04977 Parnaparin sodium (JP19)
      D03337 Reviparin sodium (JAN)
      D03644 Danaparoid sodium (JAN/USAN)
      D06398 Tinzaparin sodium (USAN)
      D08547 Sulodexide (INN)
      D01844 Fondaparinux sodium (JAN/USP/INN)
      D11810 Fitusiran sodium (JAN)
      D02956 Anticoagulant heparin (USP)
      D02980 Adomiparin sodium (USAN)
      D03673 Deligoparin sodium (USAN/INN)
      D10418 Delparantag pentahydrochloride (USAN)
    SERPIND1 [HSA:3053] [KO:K03912]
      D08547 Sulodexide (INN)
      D02980 Adomiparin sodium (USAN)
    SERPINE1 (PAI1) [HSA:5054] [KO:K03982]
      D03766 Diaplasinin (USAN)
      D06160 Tiplasinin (USAN)
      D08656 Aleplasinin (USAN/INN)
  Cystatin family
    KNG1 [HSA:3827] [KO:K03898]
      D03330 Kallidinogenase (JP19/INN)
  alpha2M family
    C3 (C3b) [HSA:718] [KO:K03990]
      D11613 Pegcetacoplan (JAN/USAN/INN)
    C5 [HSA:727] [KO:K03994]
      D03940 Eculizumab (USAN/INN)
      D11054 Ravulizumab (USAN/INN)
      D12357 Zilucoplan (USAN/INN)
      D12356 Zilucoplan sodium (JAN)
      D11696 Crovalimab (USAN/INN)
      D11477 Pozelimab (USAN)
      D11748 Avacincaptad pegol sodium (JAN/USAN)
      D10023 Pexelizumab (USAN/INN)
      D11473 Nomacopan (USAN/INN)
      D12208 Gefurulimab (USAN)
    C5 (C5a) [HSA:727] [KO:K03994]
      D11838 Vilobelimab (USAN)
      D11331 Olendalizumab (USAN)
  IAP family
    BIRC5 [HSA:332] [KO:K08731]
      D09909 Gataparsen (USAN/INN)
      D09910 Gataparsen sodium (USAN)
      D10164 Sepantronium bromide (JAN/USAN)
Other related factors
  Complement and coagulation
    F8 [HSA:2157] [KO:K03899]
      D00291 Desmopressin (INN)
      D02235 Desmopressin acetate (USP)
    F8* [HSA_VAR:2157v1] [HSA:2157] [KO:K03899]
      D08798 Freeze-dried human blood-coagulation factor VIII
      D05401 Octocog alfa (INN)
      D05409 Rurioctocog alfa (genetical recombination) (JAN)
      D08232 Moroctocog alfa (INN)
      D10227 Turoctocog alfa (INN)
      D10539 Efraloctocog alfa (genetical recombination) (JAN)
      D10758 Turoctocog alfa pegol (genetical recombination) (JAN)
      D10759 Damoctocog alfa pegol (INN)
      D10760 Rurioctocog alfa pegol (genetical recombination) (JAN)
      D10771 Octocog beta (genetical recombination) (JAN)
      D10818 Lonoctocog alfa (INN)
      D10830 Efmoroctocog alfa (INN)
      D10831 Susoctocog alfa (INN)
      D10842 Simoctocog alfa (INN)
      D12441 Efanesoctocog alfa (INN)
      D12434 Valoctocogene roxaparvovec (USAN/INN)
    VWF [HSA:7450] [KO:K03900]
      D11160 Caplacizumab (USAN/INN)
      D09892 Egaptivon pegol (USAN)
      D12863 Rondaptivon pegol
    VWF* [HSA_VAR:7450v1] [HSA:7450] [KO:K03900]
      D08798 Freeze-dried human blood-coagulation factor VIII
    GP6 [HSA:51206] [KO:K06264]
      D12413 Glenzocimab (USAN/INN)
    CFP [HSA:5199] [KO:K15412]
      D12823 Tarperprumig (USAN/INN)
    C1Q [HSA:712 713 714] [KO:K03986 K03987 K03988]
      D13263 Vonaprument (USAN)
    C1QRS [HSA:712 713 714 715 716] [KO:K03986 K03987 K03988 K01330 K01331]
      D13328 Pegtarazimod (USAN/INN)
      D13329 Pegtarazimod hydrochloride (USAN)

Signaling molecules and receptors
Cytokines
  Interleukins
    IL1 [HSA:3552 3553] [KO:K04383 K04519]
      D06635 Rilonacept (USAN/INN)
      D01583 Pirfenidone (JAN/USAN/INN)
      D12370 Lutikizumab (INN)
    IL1A [HSA:3552] [KO:K04383]
      D11253 Bermekimab (USAN)
      D12350 Vilamakitug (USAN)
      D12851 Lunlekitug (USAN)
    IL1B [HSA:3553] [KO:K04519]
      D09315 Canakinumab (USAN/INN)
      D09911 Gevokizumab (USAN/INN)
    IL2 [HSA:3558] [KO:K05429]
      D12625 Pegenzileukin (USAN/INN)
      D12791 Eciskafusp alfa (USAN/INN)
      D12850 Imneskibart (USAN)
    IL4 [HSA:3565] [KO:K05430]
      D03117 Binetrakin (USAN/INN)
      D05377 Pascolizumab (USAN/INN)
      D12962 Tilrekimig (USAN)
      D12985 Ompekimig (USAN)
    IL5 [HSA:3567] [KO:K05428]
      D08985 Reslizumab (USAN)
      D04923 Mepolizumab (USAN/INN)
      D12169 Depemokimab (USAN)
    IL6 [HSA:3569] [KO:K05405]
      D09669 Siltuximab (USAN/INN)
      D10080 Sirukumab (USAN)
      D12487 Olokizumab (INN)
      D01583 Pirfenidone (JAN/USAN/INN)
      D08976 Pomalidomide (JAN/USAN/INN)
      D12807 Ziltivekimab (USAN/INN)
      D12929 Vamikibart (USAN/INN)
      D13049 Pacibekitug (USAN/INN)
    IL8 [HSA:3576] [KO:K10030]
      D12656 Adakitug (USAN)
    IL9 [HSA:3578] [KO:K05432]
      D09897 Enokizumab (USAN/INN)
    IL10 [HSA:3586] [KO:K05443]
      D01583 Pirfenidone (JAN/USAN/INN)
    IL12 [HSA:3592 3593] [KO:K05406 K05425]
      D09214 Ustekinumab (USAN/INN)
      D09588 Briakinumab (USAN/INN)
      D04748 Lisofylline (USAN/INN)
      D06556 Apilimod mesylate (USAN)
    IL13 [HSA:3596] [KO:K05435]
      D09979 Tralokinumab (USAN/INN)
      D09633 Lebrikizumab (USAN/INN)
      D11843 Cendakimab (USAN/INN)
      D08857 Anrukinzumab (USAN)
      D11598 Romilkimab (USAN/INN)
      D12962 Tilrekimig (USAN)
      D12985 Ompekimig (USAN)
      D13054 Lunsekimig (USAN/INN)
      D13155 Donzakimig (USAN/INN)
    IL15 [HSA:3600] [KO:K05433]
      D12306 Ordesekimab (USAN)
    IL17A [HSA:3605] [KO:K05489]
      D09967 Secukinumab (USAN/INN)
      D10071 Ixekizumab (USAN)
      D11550 Bimekizumab (USAN/INN)
      D10902 Afasevikumab (USAN/INN)
      D11127 Tibulizumab (USAN/INN)
      D12278 Izokibep (USAN/INN)
      D13089 Simepdekinra (USAN)
      D13160 Galvokimig (USAN/INN)
      D13227 Sonelokimab (USAN/INN)
    IL17F [HSA:112744] [KO:K05494]
      D11550 Bimekizumab (USAN/INN)
      D10902 Afasevikumab (USAN/INN)
      D13160 Galvokimig (USAN/INN)
      D13227 Sonelokimab (USAN/INN)
    IL18 [HSA:3606] [KO:K05482]
      D04487 Iboctadekin (USAN/INN)
      D13196 Aletekitug (USAN/INN)
    IL20 [HSA:50604] [KO:K22667]
      D11756 Fletikumab (USAN/INN)
    IL22 [HSA:50616] [KO:K05445]
      D09615 Fezakinumab (USAN/INN)
      D11953 Efmarodocokin alfa (USAN/INN)
      D13155 Donzakimig (USAN/INN)
    IL23A [HSA:51561] [KO:K05426]
      D09214 Ustekinumab (USAN/INN)
      D09588 Briakinumab (USAN/INN)
      D10438 Guselkumab (USAN/INN)
      D10400 Tildrakizumab (USAN)
      D11052 Risankizumab (USAN/INN)
      D11123 Mirikizumab (USAN/INN)
      D06556 Apilimod mesylate (USAN)
      D10912 Brazikumab (USAN/INN)
    IL27 [HSA:246778] [KO:K22629]
      D12784 Casdozokitug (USAN/INN)
    IL33 [HSA:90865] [KO:K12967]
      D11449 Etokimab (USAN)
      D11999 Itepekimab (USAN/INN)
      D12375 Tozorakimab (USAN/INN)
      D12985 Ompekimig (USAN)
  Interferons
    IFNA [HSA:3439 3440 3441 3442 3443 3444 3445 3446 3447 3448 3449 3451 3452] [KO:K05414]
      D09662 Rontalizumab (USAN/INN)
      D09668 Sifalimumab (USAN/INN)
    IFNA2 [HSA:3440] [KO:K05414]
      D12531 Nadofaragene firadenovec (USAN/INN)
    IFNB [HSA:3456] [KO:K05415]
      D12464 Dazukibart (USAN)
    IFNG [HSA:3458] [KO:K04687]
      D11120 Emapalumab (USAN/INN)
      D04242 Fontolizumab (USAN/INN)
  CSF and other factors
    CSF2 [HSA:1437] [KO:K05427]
      D11121 Gimsilumab (USAN/INN)
      D11236 Lenzilumab (USAN/INN)
      D11343 Otilimab (USAN)
    PRL [HSA:5617] [KO:K05439]
      D03165 Bromocriptine (USAN/INN)
      D00780 Bromocriptine mesylate (USP)
      D00987 Cabergoline (JP19/USP/INN)
      D01348 Terguride (JAN/INN)
    TSLP [HSA:85480] [KO:K05436]
      D11771 Tezepelumab (USAN/INN)
      D12962 Tilrekimig (USAN)
      D13054 Lunsekimig (USAN/INN)
    LIF [HSA:3976] [KO:K05419]
      D12810 Falbikitug (USAN/INN)
    CNTF [HSA:1270] [KO:K05420]
      D13084 Revakinagene taroretcel (USAN/INN)
  Chemokines
    CCL2 [HSA:6347] [KO:K14624]
      D01583 Pirfenidone (JAN/USAN/INN)
      D03116 Bindarit (USAN/INN)
      D09877 Carlumab (USAN)
      D12654 Emapticap pegol (INN)
    CCL11 [HSA:6356] [KO:K16597]
      D11741 Lazucirnon (USAN)
      D11742 Lazucirnon hydrochloride (USAN)
    CCL24 [HSA:6369] [KO:K21097]
      D13213 Nebokitug (USAN/INN)
    CXCL10 [HSA:3627] [KO:K12671]
      D10404 Eldelumab (USAN/INN)
    CXCL12 [HSA:6387] [KO:K10031]
      D12655 Olaptesed pegol (INN)
    CX3CL1 [HSA:6376] [KO:K05508]
      D11498 Quetmolimab (USAN)
  Tumor necrosis factors
    TNF (TNFA, TNFSF2) [HSA:7124] [KO:K03156]
      D00742 Etanercept (USAN/INN)
      D02598 Infliximab (USAN/INN)
      D07436 Afelimomab (INN)
      D02597 Adalimumab (USAN/INN)

This hierarchy is Target-based Classification of Drugs.
KEGG BRITE hierarchy br08310
